E-cadherin signaling in the nascent adherens junction
Source: NCI Pathway Interaction Database, through Pathway Commons. Organism: Homo sapiens.
Genes (60): ABI1, ABI2, ADAP1, AFDN, AKT1, AKT2, AKT3, AP1M1, APC, ARAP3, ARF6, ARHGEF4, BRK1, BTK, CA2, CCND1, CDC42, CDH1, CRK, CTNNA1, CTNNB1, CTNND1, CTTN, CYFIP2, CYTH1, CYTH2, CYTH3, DLG1, DOK1, ENAH, EPS8, GAB1, GSN, HRAS, IQGAP1, ITGAE, ITGB7, ITK, JUP, KLHL20, MTOR, NCKAP1, NME1, PDPK1, PIK3CA, PIK3R1, PIP5K1C, RAC1, RAP1A, RAP1B, RAPGEF1, RHOA, SGK1, SOS1, SRC, TIAM1, TJP1, VAV2, WASF1, WASF2
Small molecules (2): Ca ++; GTP
These relations were computed from reaction records, so a cited paper may support only one of the underlying steps.

Relations between its molecules:
Ca ++ affects CDH1; CTNNA1, CTNND1, JUP [PMID 11809840, 14610057]; CTNNB1 [PMID 11809840, 14610057, 24658506]; CTTN [PMID 15024035, 15383621, 16176974]; DLG1 [PMID 9512503, 14699157]; ENAH [PMID 16371509]; SRC [PMID 12719447, 15556934, 16128743, 16170364, 17553930]; TJP1 [PMID 9214391, 11054866].
GTP affects ABI1 [PMID 11777939, 12181570, 14765121, 15039778, 15048123, 15657136 and 5 more]; CA2 [PMID 10629228, 12427869, 15857834]; CCND1 [PMID 11136977, 18187454]; CDH1, CTNNB1 [PMID 9694656, 10402472, 10473551, 10629228, 11136230, 11532961 and 11 more]; CTNNA1 [PMID 9694656, 10473551, 10629228, 11136230, 11532961, 12427869 and 7 more]; CTNND1 [PMID 9694656, 10473551, 10629228, 11136230, 11532961, 12427869 and 3 more]; CTTN [PMID 15024035, 15383621, 16176974]; CYFIP2, NCKAP1 [PMID 11777939, 12181570, 14765121, 15039778, 15048123, 15657136 and 6 more]; KLHL20 [PMID 14668487]; PIK3CA [PMID 1375946, 1381348, 1655887, 1718989, 7499247, 7509794 and 56 more]; PIK3R1 [PMID 1375946, 1381348, 1655887, 1718989, 7499247, 7509794 and 62 more].
Each of ABI1, CYFIP2, NCKAP1 changes the state of WASF2 [PMID 17164293, 19158278].
AFDN changes the state of CDH1, CTNNA1, CTNNB1 [PMID 10629228, 10974003, 12427869, 15857834]; CTNND1 [PMID 10629228, 12427869, 15857834].
Each of AP1M1, PIP5K1C changes the state of CDH1, CTNNB1 [PMID 10402472, 17261850].
ARF6 changes the state of RAC1 [PMID 7753201, 7980444, 8276860, 8297393, 8352776, 8643598 and 69 more].
CDC42 changes the state of CDH1, CTNNB1 [PMID 9694656, 10402472, 10473551, 15263019, 19079338, 19737400].
Each of CDH1, CTNNA1, CTNNB1, CTNND1 changes the state of CTTN [PMID 15024035, 15383621, 16176974]; ENAH [PMID 16371509]; TJP1 [PMID 9214391].
CRK changes the state of RAPGEF1 [PMID 10976102, 15254236, 15504743, 16170364, 18422604].
DLG1 changes the state of PIK3CA, PIK3R1 [PMID 14699157, 15556934, 16170364].
GAB1 changes the state of ABI1 [PMID 1374684, 1381348, 1652056, 2466336, 2833705, 7543144 and 163 more]; ABI2, WASF1 [PMID 1374684, 1381348, 1652056, 2466336, 2833705, 7543144 and 151 more]; ADAP1 [PMID 1652056, 7982920, 8052307, 9029085, 9307042, 9593664 and 24 more]; AKT1 [PMID 1374684, 1381348, 1652056, 2466336, 2833705, 7543144 and 193 more]; AKT2 [PMID 1374684, 1381348, 1652056, 2466336, 2833705, 7543144 and 149 more]; AKT3 [PMID 1374684, 1381348, 1652056, 2466336, 2833705, 7543144 and 144 more]; APC, ARHGEF4 [PMID 1652056, 7982920, 8052307, 9029085, 9307042, 9593664 and 24 more]; ARAP3 [PMID 1652056, 7982920, 8052307, 9029085, 9307042, 9593664 and 24 more]; ARF6 [PMID 1652056, 7982920, 8052307, 9029085, 9307042, 9593664 and 27 more]; BRK1, CYFIP2, NCKAP1, WASF2 [PMID 1374684, 1381348, 1652056, 2466336, 2833705, 7543144 and 159 more]; BTK [PMID 1374684, 1381348, 1652056, 2466336, 2833705, 7543144 and 159 more]; CYTH1 [PMID 1652056, 7982920, 8052307, 9029085, 9072969, 9307042 and 25 more]; CYTH2 [PMID 1652056, 7982920, 8052307, 9029085, 9072969, 9307042 and 27 more]; CYTH3 [PMID 1652056, 7982920, 8052307, 9029085, 9072969, 9307042 and 28 more]; DOK1 [PMID 1652056, 7982920, 8052307, 9029085, 9307042, 9593664 and 25 more]; EPS8 [PMID 1652056, 7982920, 8052307, 9029085, 9307042, 9593664 and 29 more]; GSN [PMID 1652056, 7982920, 8052307, 8744948, 9029085, 9307042 and 24 more]; HRAS [PMID 1549362, 1652056, 2116237, 2121370, 2833817, 7637787 and 55 more]; ITK [PMID 1374684, 1381348, 1652056, 2466336, 2833705, 7543144 and 147 more]; MTOR [PMID 1652056, 7982920, 8052307, 9029085, 9307042, 9593664 and 27 more]; PDPK1 [PMID 1374684, 1381348, 1652056, 2466336, 2833705, 7543144 and 147 more]; PIK3CA [PMID 1375946, 1381348, 1652056, 1718989, 7499247, 7513258 and 70 more]; RAC1 [PMID 1374684, 1381348, 1652056, 2466336, 2833705, 7479768 and 354 more]; SGK1 [PMID 1652056, 7982920, 8052307, 9029085, 9307042, 9593664 and 25 more]; SOS1 [PMID 1374684, 1381348, 1652056, 2466336, 2833705, 7543144 and 167 more]; VAV2 [PMID 1374684, 1381348, 1652056, 2466336, 2833705, 7543144 and 155 more].
HRAS changes the state of ABI1 [PMID 1652056, 7982920, 8052307, 9029085, 9307042, 9593664 and 38 more]; ABI2, WASF1 [PMID 1652056, 7982920, 8052307, 9029085, 9307042, 9593664 and 25 more]; ADAP1 [PMID 1652056, 7982920, 8052307, 9029085, 9307042, 9593664 and 24 more]; AKT1 [PMID 1652056, 7637810, 7982920, 8052307, 8524413, 8617294 and 63 more]; AKT2, AKT3 [PMID 1652056, 7982920, 8052307, 9029085, 9307042, 9512493 and 24 more]; APC, ARHGEF4 [PMID 1652056, 7982920, 8052307, 9029085, 9307042, 9593664 and 24 more]; ARAP3 [PMID 1652056, 7982920, 8052307, 9029085, 9307042, 9593664 and 24 more]; ARF6 [PMID 1652056, 7982920, 8052307, 9029085, 9307042, 9593664 and 27 more]; BRK1, CYFIP2, NCKAP1 [PMID 1652056, 7982920, 8052307, 9029085, 9307042, 9593664 and 35 more]; BTK, ITK [PMID 1652056, 7982920, 8052307, 9029085, 9307042, 9326591 and 24 more]; CYTH1 [PMID 1652056, 7982920, 8052307, 9029085, 9072969, 9307042 and 25 more]; CYTH2 [PMID 1652056, 7982920, 8052307, 9029085, 9072969, 9307042 and 27 more]; CYTH3 [PMID 1652056, 7982920, 8052307, 9029085, 9072969, 9307042 and 28 more]; DOK1 [PMID 1652056, 7982920, 8052307, 9029085, 9307042, 9593664 and 25 more]; EPS8, SOS1 [PMID 1652056, 7982920, 8052307, 9029085, 9307042, 9593664 and 29 more]; GAB1 [PMID 1652056, 7982920, 8052307, 9029085, 9307042, 9593664 and 28 more]; GSN [PMID 1652056, 7982920, 8052307, 8744948, 9029085, 9307042 and 24 more]; MTOR [PMID 1652056, 7982920, 8052307, 9029085, 9307042, 9593664 and 27 more]; PDPK1 [PMID 1652056, 7982920, 8052307, 9029085, 9307042, 9593664 and 25 more]; PIK3CA [PMID 1375946, 1381348, 1652056, 1718989, 7499247, 7513258 and 55 more]; RAC1 [PMID 1652056, 7627555, 7982920, 8052307, 9029085, 9307042 and 67 more]; SGK1 [PMID 1652056, 7982920, 8052307, 9029085, 9307042, 9593664 and 25 more]; VAV2 [PMID 1652056, 7982920, 8052307, 9029085, 9307042, 9438848 and 25 more]; WASF2 [PMID 1652056, 7982920, 8052307, 9029085, 9307042, 9593664 and 34 more].
IQGAP1 changes the state of CDH1, CTNNB1 [PMID 10402472, 15263019].
NME1 changes the state of RAC1 [PMID 7753201, 11329369, 11457821, 11744701, 12147707, 12447393 and 2 more].
PIK3CA changes the state of ABI1 [PMID 1374684, 1381348, 1652056, 2466336, 2833705, 7543144 and 164 more]; ABI2, WASF1 [PMID 1374684, 1381348, 1652056, 2466336, 2833705, 7543144 and 152 more]; ADAP1 [PMID 1652056, 7982920, 8052307, 8744948, 9029085, 9307042 and 26 more]; AKT1 [PMID 1374684, 1381348, 1652056, 2466336, 2833705, 7543144 and 701 more]; AKT2 [PMID 1374684, 1381348, 1652056, 2466336, 2833705, 7543144 and 152 more]; AKT3 [PMID 1374684, 1381348, 1652056, 2466336, 2833705, 7543144 and 145 more]; APC, ARHGEF4 [PMID 1652056, 7982920, 8052307, 8744948, 9029085, 9307042 and 26 more]; ARAP3 [PMID 1652056, 7982920, 8052307, 8744948, 9029085, 9307042 and 26 more]; ARF6 [PMID 1652056, 7982920, 8052307, 8744948, 9029085, 9307042 and 40 more]; BRK1, CYFIP2, NCKAP1, WASF2 [PMID 1374684, 1381348, 1652056, 2466336, 2833705, 7543144 and 160 more]; BTK [PMID 1374684, 1381348, 1652056, 2466336, 2833705, 7543144 and 164 more]; CYTH1 [PMID 1652056, 7982920, 8052307, 8744948, 9029085, 9072969 and 27 more]; CYTH2 [PMID 1652056, 7982920, 8052307, 8744948, 9029085, 9072969 and 29 more]; CYTH3 [PMID 1652056, 7982920, 8052307, 8744948, 9029085, 9072969 and 30 more]; DOK1 [PMID 1652056, 7982920, 8052307, 8744948, 9029085, 9307042 and 27 more]; EPS8 [PMID 1652056, 7982920, 8052307, 8744948, 9029085, 9307042 and 31 more]; GAB1 [PMID 1374684, 1381348, 1652056, 2466336, 2833705, 7543144 and 148 more]; GSN [PMID 1652056, 7982920, 8052307, 8744948, 9029085, 9307042 and 25 more]; HRAS [PMID 1549362, 1652056, 2116237, 2121370, 2833817, 7637787 and 57 more]; ITK [PMID 1374684, 1381348, 1652056, 2466336, 2833705, 7543144 and 148 more]; MTOR [PMID 1652056, 7982920, 8052307, 8744948, 9029085, 9307042 and 29 more]; PDPK1 [PMID 1374684, 1381348, 1652056, 2466336, 2833705, 7543144 and 148 more]; RAC1 [PMID 1374684, 1381348, 1652056, 2466336, 2833705, 7543144 and 277 more]; SGK1 [PMID 1652056, 7982920, 8052307, 8744948, 9029085, 9307042 and 27 more]; SOS1 [PMID 1374684, 1381348, 1652056, 2466336, 2833705, 7543144 and 168 more]; VAV2 [PMID 1374684, 1381348, 1652056, 2466336, 2833705, 7543144 and 157 more].
PIK3R1 changes the state of ABI1 [PMID 1372019, 1374684, 1381348, 1652056, 2466336, 2833705 and 169 more]; ABI2, WASF1 [PMID 1372019, 1374684, 1381348, 1652056, 2466336, 2833705 and 157 more]; ADAP1 [PMID 1652056, 7982920, 8052307, 8744948, 9029085, 9307042 and 26 more]; AKT1 [PMID 1372019, 1374684, 1381348, 1652056, 2466336, 2833705 and 1447 more]; AKT2 [PMID 1372019, 1374684, 1381348, 1652056, 2466336, 2833705 and 157 more]; AKT3 [PMID 1372019, 1374684, 1381348, 1652056, 2466336, 2833705 and 150 more]; APC, ARHGEF4 [PMID 1652056, 7982920, 8052307, 8744948, 9029085, 9307042 and 26 more]; ARAP3 [PMID 1652056, 7982920, 8052307, 8744948, 9029085, 9307042 and 26 more]; ARF6 [PMID 1652056, 7982920, 8052307, 8744948, 9029085, 9307042 and 40 more]; BRK1, CYFIP2, NCKAP1, WASF2 [PMID 1372019, 1374684, 1381348, 1652056, 2466336, 2833705 and 165 more]; BTK [PMID 1372019, 1374684, 1381348, 1652056, 2466336, 2833705 and 169 more]; CYTH1 [PMID 1652056, 7982920, 8052307, 8744948, 9029085, 9072969 and 27 more]; CYTH2 [PMID 1652056, 7982920, 8052307, 8744948, 9029085, 9072969 and 29 more]; CYTH3 [PMID 1652056, 7982920, 8052307, 8744948, 9029085, 9072969 and 30 more]; DOK1 [PMID 1652056, 7982920, 8052307, 8744948, 9029085, 9307042 and 27 more]; EPS8 [PMID 1652056, 7982920, 8052307, 8744948, 9029085, 9307042 and 31 more]; GAB1 [PMID 1372019, 1374684, 1381348, 1652056, 2466336, 2833705 and 153 more]; GSN, PIK3CA [PMID 1652056, 7982920, 8052307, 8744948, 9029085, 9307042 and 25 more]; HRAS [PMID 1549362, 1652056, 2116237, 2121370, 2833817, 7637787 and 57 more]; ITK [PMID 1372019, 1374684, 1381348, 1652056, 2466336, 2833705 and 153 more]; MTOR [PMID 1652056, 7982920, 8052307, 8744948, 9029085, 9307042 and 29 more]; PDPK1 [PMID 1372019, 1374684, 1381348, 1652056, 2466336, 2833705 and 153 more]; RAC1 [PMID 1372019, 1374684, 1381348, 1652056, 2466336, 2833705 and 351 more]; SGK1 [PMID 1652056, 7982920, 8052307, 8744948, 9029085, 9307042 and 27 more]; SOS1 [PMID 1372019, 1374684, 1381348, 1652056, 2466336, 2833705 and 173 more]; VAV2 [PMID 1372019, 1374684, 1381348, 1652056, 2466336, 2833705 and 162 more].
RAC1 changes the state of ABI1 [PMID 11777939, 12181570, 14765121, 15039778, 15048123, 15657136 and 5 more]; CDH1, CTNNB1 [PMID 9694656, 10402472, 10473551, 15263019, 17502486, 19079338 and 1 more]; CTTN [PMID 15024035, 15383621, 16176974]; CYFIP2, NCKAP1 [PMID 11777939, 12181570, 14765121, 15039778, 15048123, 15657136 and 6 more]; KLHL20 [PMID 14668487].
Each of RAP1A, RAP1B changes the state of CDC42 [PMID 15254236, 15504743]; CDH1, CTNNA1, CTNNB1, CTNND1 [PMID 10629228, 12427869, 15857834]; PIK3CA, PIK3R1 [PMID 10383446, 11716761, 11744701, 15254236, 16170364, 17553930].
RAPGEF1 changes the state of RAP1A [PMID 9560161, 10657627, 10753869, 10976102, 11114738, 11124936 and 21 more]; RAP1B [PMID 10657627, 10753869, 10976102, 11114738, 11278445, 11466412 and 19 more].
SOS1 changes the state of ABI1, BRK1, CYFIP2, NCKAP1, WASF2 [PMID 1374684, 1381348, 1652056, 2466336, 2833705, 7543144 and 159 more]; ABI2, WASF1 [PMID 1374684, 1381348, 1652056, 2466336, 2833705, 7543144 and 151 more]; ADAP1 [PMID 1652056, 7982920, 8052307, 9029085, 9307042, 9593664 and 24 more]; AKT1 [PMID 1374684, 1381348, 1652056, 2466336, 2833705, 7543144 and 193 more]; AKT2 [PMID 1374684, 1381348, 1652056, 2466336, 2833705, 7543144 and 149 more]; AKT3 [PMID 1374684, 1381348, 1652056, 2466336, 2833705, 7543144 and 144 more]; APC, ARHGEF4 [PMID 1652056, 7982920, 8052307, 9029085, 9307042, 9593664 and 24 more]; ARAP3 [PMID 1652056, 7982920, 8052307, 9029085, 9307042, 9593664 and 24 more]; ARF6 [PMID 1652056, 7982920, 8052307, 9029085, 9307042, 9593664 and 27 more]; BTK [PMID 1374684, 1381348, 1652056, 2466336, 2833705, 7518558 and 152 more]; CYTH1 [PMID 1652056, 7982920, 8052307, 9029085, 9072969, 9307042 and 25 more]; CYTH2 [PMID 1652056, 7982920, 8052307, 9029085, 9072969, 9307042 and 27 more]; CYTH3 [PMID 1652056, 7982920, 8052307, 9029085, 9072969, 9307042 and 28 more]; DOK1 [PMID 1652056, 7982920, 8052307, 9029085, 9307042, 9593664 and 26 more]; GAB1 [PMID 1374684, 1381348, 1652056, 2466336, 2833705, 7543144 and 147 more]; GSN [PMID 1652056, 7982920, 8052307, 8744948, 9029085, 9307042 and 24 more]; HRAS [PMID 1371879, 1377053, 1379346, 1460037, 1532814, 1549362 and 261 more]; ITK [PMID 1652056, 7518558, 7982920, 8052307, 8629002, 8630736 and 29 more]; MTOR [PMID 1614535, 1652056, 7982920, 8052307, 9029085, 9307042 and 30 more]; PDPK1 [PMID 1374684, 1381348, 1652056, 2466336, 2833705, 7543144 and 146 more]; PIK3CA [PMID 1375946, 1381348, 1652056, 1718989, 7499247, 7513258 and 55 more]; RAC1 [PMID 1374684, 1381348, 1652056, 2466336, 2833705, 7479768 and 369 more]; SGK1 [PMID 1652056, 7982920, 8052307, 9029085, 9307042, 9593664 and 25 more]; VAV2 [PMID 1374684, 1381348, 1652056, 2466336, 2833705, 7543144 and 145 more].
SRC changes the state of ABI1 [PMID 1374684, 1381348, 1652056, 2466336, 2833705, 7543144 and 163 more]; ABI2 [PMID 1374684, 1381348, 1652056, 2466336, 2833705, 7543144 and 151 more]; ADAP1 [PMID 1652056, 7982920, 8052307, 9029085, 9307042, 9593664 and 24 more]; AKT1 [PMID 1374684, 1381348, 1652056, 2466336, 2833705, 7543144 and 192 more]; AKT2 [PMID 1374684, 1381348, 1652056, 2466336, 2833705, 7543144 and 152 more]; AKT3 [PMID 1374684, 1381348, 1652056, 2466336, 2833705, 7543144 and 147 more]; APC [PMID 1652056, 7982920, 8052307, 9029085, 9307042, 9593664 and 24 more]; ARAP3 [PMID 1652056, 7982920, 8052307, 9029085, 9307042, 9593664 and 24 more]; ARF6 [PMID 1652056, 7982920, 8052307, 9029085, 9307042, 9417041 and 39 more]; ARHGEF4 [PMID 1652056, 7982920, 8052307, 9029085, 9307042, 9593664 and 25 more]; BRK1, CYFIP2, NCKAP1, WASF2 [PMID 1374684, 1381348, 1652056, 2466336, 2833705, 7543144 and 159 more]; BTK [PMID 1374684, 1381348, 1652056, 2466336, 2833705, 7543144 and 159 more]; CRK [PMID 15504743, 16170364]; CYTH1 [PMID 1652056, 7982920, 8052307, 9029085, 9072969, 9307042 and 25 more]; CYTH2 [PMID 1652056, 7982920, 8052307, 9029085, 9072969, 9307042 and 27 more]; CYTH3 [PMID 1652056, 7982920, 8052307, 9029085, 9072969, 9307042 and 28 more]; DOK1 [PMID 1652056, 7982920, 8052307, 9029085, 9307042, 9593664 and 47 more]; EPS8 [PMID 1652056, 7982920, 8052307, 9029085, 9307042, 9593664 and 52 more]; GAB1 [PMID 1374684, 1381348, 1652056, 2466336, 2833705, 7543144 and 202 more]; GSN [PMID 1652056, 7982920, 8052307, 8744948, 9029085, 9307042 and 27 more]; HRAS [PMID 1379346, 1549362, 1604323, 1652056, 1708307, 2116237 and 169 more]; ITK [PMID 1374684, 1381348, 1652056, 2466336, 2833705, 7543144 and 147 more]; MTOR [PMID 1652056, 7982920, 8052307, 9029085, 9307042, 9593664 and 27 more]; PDPK1 [PMID 1374684, 1381348, 1652056, 2466336, 2833705, 7543144 and 154 more]; PIK3CA [PMID 1652056, 7982920, 8052307, 9029085, 9307042, 9593664 and 35 more]; PIK3R1 [PMID 12668516, 14699157, 15556934, 16033886, 16170364, 20153221]; RAC1 [PMID 1374684, 1381348, 1652056, 2466336, 2833705, 7479768 and 323 more]; SGK1 [PMID 1652056, 7982920, 8052307, 9029085, 9307042, 9593664 and 25 more]; SOS1 [PMID 1374684, 1381348, 1652056, 2466336, 2833705, 7543144 and 167 more]; VAV2 [PMID 1374684, 1381348, 1652056, 2466336, 2833705, 7543144 and 164 more].
SRC changes the state of WASF1 [PMID 1374684, 1381348, 1652056, 2466336, 2833705, 7543144 and 152 more].
TIAM1 changes the state of RAC1 [PMID 7479768, 7627555, 7721814, 7753201, 7980444, 8276860 and 220 more].
VAV2 changes the state of RAC1 [PMID 7479768, 7627555, 7721814, 7753201, 7980444, 8276860 and 234 more].
AFDN controls phosphorylation of SRC [PMID 15556934, 16128743, 16170364, 17553930].
Each of CDH1, CTNNB1, CTNND1 controls phosphorylation of DLG1 [PMID 9512503, 14699157]; SRC [PMID 8672527, 11836526, 12134161, 15556934, 16128743, 16170364 and 3 more].
CTNNA1 controls phosphorylation of DLG1 [PMID 9512503, 14699157]; SRC [PMID 15556934, 16128743, 16170364, 17553930].
PIK3CA controls phosphorylation of AKT1 [PMID 8524413, 8617294, 8978681, 9065430, 9108028, 9109420 and 540 more].
PIK3R1 controls phosphorylation of AKT1 [PMID 8524413, 8617294, 8978681, 9065430, 9108028, 9109420 and 1285 more].
Each of ABI1, CYFIP2, NCKAP1 controls transport of WASF2 [PMID 17164293, 19158278].
Each of AFDN, RAP1A, RAP1B controls transport of CTNND1 [PMID 10629228, 12427869, 15857834].
Each of CDH1, CTNNA1, CTNNB1, CTNND1 controls transport of CTTN [PMID 15024035, 15383621, 16176974].
RAC1 controls transport of CTTN [PMID 15024035, 15383621, 16176974]; KLHL20 [PMID 14668487].
RAC1 controls expression of CCND1 [PMID 18187454].
PIP5K1C catalyses a step that precedes the step catalysed by GAB1 [PMID 1374684, 1381348, 1652056, 2466336, 2833705, 7543144 and 162 more]; HRAS [PMID 1652056, 7982920, 8052307, 8632828, 9029085, 9307042 and 30 more]; PIK3CA [PMID 164238, 1374684, 1381348, 1652056, 2174051, 2466336 and 181 more]; PIK3R1 [PMID 164238, 1372019, 1374684, 1381348, 1652056, 2174051 and 183 more]; SOS1 [PMID 1374290, 1374684, 1376928, 1381348, 1599430, 1652056 and 175 more]; SRC [PMID 1374684, 1381348, 1652056, 1708307, 2466336, 2833705 and 180 more].
Each of AFDN, RAP1A, RAP1B controls production of Ca ++ [PMID 10629228, 12427869, 15857834].
Found in complexes with one another: CDH1, CTNNA1, CTNNB1, ITGAE, ITGB7 [PMID 10837471, 11113628, 12297042, 14681455, 14718571, 14993280 and 4 more].
Found in complexes with one another: CDH1, CTNNA1, CTNND1, JUP [PMID 11113628].
Found in complexes with one another: CA2, CDH1, CTNNA1, CTNNB1.
Found in complexes with one another: CTNNB1, CTNND1 [PMID 25466890].
Found in complexes with one another: CTNND1, RHOA.
Found in complexes with one another: ITGAE, ITGB7, JUP.
Found in complexes with one another: ABI1, CYFIP2, NCKAP1 [PMID 15070726].
Found in complexes with one another: AFDN, RAP1A.
Found in complexes with one another: AFDN, RAP1B.
Found in complexes with one another: ARF6, NME1, TIAM1.
Found in complexes with one another: CDC42, IQGAP1 [PMID 15572129].
Found in complexes with one another: IQGAP1, RAC1 [PMID 15572129].
Found in complexes with one another: AP1M1, PIP5K1C.
Found in complexes with one another: PIK3CA, PIK3R1 [PMID 10372961, 10508235, 11114738, 13678960, 14681455, 15689573 and 7 more].